camk2n2 (ZFIN:ZDB-GENE-040718-389)
GO-CAM causal activity model. Organism: Danio rerio.

Annotated activities:
- camk2n2b acts causally upstream of or within negative regulation of protein phosphorylation [direct assay: PMID 20925123]
- camk2n2b acts causally upstream of or within negative regulation of protein kinase activity [direct assay: PMID 20925123]
- camk2n2b has protein kinase binding; input camk2a [physical interaction: PMID 20925123]
Other statements:
- camk2n2b has no recorded location [no data found: GO_REF:0000015]